RAB3GAP2: pathway-derived functional interactions
Reactome functional interaction network. Organism: Homo sapiens.

RAB3GAP2 acts on [activation] ACTR10, ACTR1A, BICD1, CAPZA1, CAPZA2, CAPZA3, CAPZB, DCTN1, DCTN2, DCTN3, DCTN4, DCTN5, DCTN6, DYNC1H1, DYNC1I1, DYNC1I2, DYNC1LI1, DYNC1LI2, DYNLL1, DYNLL2, GALNT1, GALNT2, RAB6A, SNAP25, VAMP2.
RAB3GAP2 acts on [catalysis, same complex, shared input] RAB18.
RAB3GAP2 acts on [catalysis] CHM, CHML, GDI1, GDI2.
RAB3GAP2 acts on and is inhibited (-) by [activation, inhibition] STX1A, STXBP1.
RAB3GAP2 is functionally linked, without direction, to [same complex, shared input] RIMS1, UNC13B.
RAB3GAP2 is functionally linked, without direction, to [same complex] RAB3GAP1.